Tumor Angiogenesis
Tumor Angiogenesis. Robert S. Kerbel. N Engl J Med. ;358(19):2039-2049. PMC4542009, Figure 2

In mammals there are multiple deltalike ligands (Dlls), one of which, Dll4, is highly expressed in the vascular endothelial cells involved in angiogenesis. It tends to be expressed at higher levels in the “tip” cells of sprouting vessels and is induced by vascular endothelial growth factor (VEGF). Dll4 binds to notch receptors, two of which (notch 1 and notch 4) are expressed in the vascular endothelial cells composing the “stalk” component of a growing capillary sprout, adjacent to the tip cells. The interaction of Dll4 and notch receptors through the contact of adjacent endothelial cells leads to a series of proteolytic events whereby a notch intracellular signaling domain is cleaved and released by a γ-secretase; the domain then translocates to the nucleus. There it interacts with transcription factors and induces the expression of various target genes. The induction of Dll4–notch signaling is thought to act as a damping mechanism to prevent excessive angiogenesis and to promote the orderly development of new blood vessels. Blockade of Dll4–notch signaling interferes with this negative feedback mechanism, resulting in an increased density of vascular sprouts and branches, but these blood vessels are highly abnormal and do not perfuse blood adequately, leading to major increases in tumor hypoxia. The combined use of an anti-VEGF drug and a Dll4-targeting drug can be more effective than either drug used alone, and tumors that are resistant to an anti-VEGF drug can be treated with a Dll4-targeting drug. Thurston et al. describe more molecular details of Dll–notch receptor signaling and the domain structure of the receptor. VEGFR-2 denotes vascular endothelial growth factor receptor 2.

Text mining of the figure suggests these Homo sapiens genes: PGF, NOTCH2, NOTCH1, NOTCH3, NOTCH4, VEGFD, KDR, VEGFC, VEGFA, VEGFB
